CBX8 (Homo sapiens): relations recorded in PhosphoSitePlus

CBX8 has its phosphorylation controlled by PIM1 [PMID 34253692].